JPX (Homo sapiens): relations recorded in Comparative Toxicogenomics Database
Gene-to-gene relations here were derived automatically, often by joining two papers through a shared chemical. They need not mean that one gene acts on the other.

JPX has its state changed by AQP7 [PMID 11972053, 32406909]; AQP9 [PMID 11972053, 19341753, 32406909]; AS3MT [PMID 28537708, 32406909]; CTSL [PMID 23968587, 32406909]; GSTO1 [PMID 16930657, 32406909]; PNP [PMID 12928150, 19248796, 32406909]; SLCO1B1 [PMID 16479312, 32406909].
JPX is affected by aflatoxin B1 [PMID 30157460]; arsenite(3-) [PMID 32406909]; avobenzone [PMID 31016361]; butanal [PMID 26079696]; pentanal [PMID 26079696]; perfluorononanoic acid [PMID 32588087]; potassium chromate [PMID 22714537]; sodium arsenite [PMID 25879800]; sodium dodecyl sulfate [PMID 31734321]; tris(2-butoxyethyl) phosphate [PMID 29024780]; valproic acid [PMID 23179753, 24935251].
JPX is in a complex with G3BP1.